MNXR157167: Exchange of TrpGlnGln

Reaction: Trp-Gln-Gln (MNXM1127185) [side 1] = Trp-Gln-Gln (MNXM1127185) [side 2]
Mass and charge balanced. Transport between compartments.
Compounds:
- Trp-Gln-Gln (MNXM1127185; chebi:164604), C21H28N6O6, charge 0, SMILES NC(=O)CC[C@H](NC(=O)[C@H](CCC(N)=O)NC(=O)[C@@H](N)CC1=CNC2=C1C=CC=C2)C(=O)O

The same reaction in each source database:
- BiGG EX_trpglngln_e (Exchange of TrpGlnGln): Tryptophanyl-Glutaminyl-Glutamine [model boundary] = Tryptophanyl-Glutaminyl-Glutamine [extracellular]
